# CCDC170
Organism: Homo sapiens
Identifier: Q8IYT3
Protein name: Coiled-coil domain-containing protein 170

Regulation collected from pathway and interaction resources:
E2F4 (Transcription factor E2F4) regulates transcription of CCDC170 [HTRIdb; PMID 17531812]
FOXP3 (Forkhead box protein P3) regulates transcription of CCDC170 [HTRIdb; PMID 20554955]

Intercellular roles and location: intracellular